Organism: Clostridium perfringens (strain 13 / Type A)

Sub-pathway: D-glyceraldehyde 3-phosphate and glycerone phosphate from D-glucose
Step 2 of 4: Glucose-6-phosphate isomerase, gene pgi (CPE2267), UniProt Q8XI54, EC 5.3.1.9
  alpha-D-glucose 6-phosphate = beta-D-fructose 6-phosphate [RHEA:11816]
  Location: Cytoplasm
  Evidence for the pathway: by sequence model
Step 3 of 4: ATP-dependent 6-phosphofructokinase 1, gene pfkA1 (CPE0361), UniProt Q8XNH2, EC 2.7.1.11
  beta-D-fructose 6-phosphate + ATP = beta-D-fructose 1,6-bisphosphate + ADP + H(+) [RHEA:16109]
  Cofactors: Mg(2+)
  Regulation: Allosterically activated by ADP and other diphosphonucleosides, and allosterically inhibited by phosphoenolpyruvate.
  Location: Cytoplasm
  Evidence for the pathway: by sequence model
Step 3 of 4: ATP-dependent 6-phosphofructokinase 2, gene pfkA2 (CPE1185), UniProt Q8XL57, EC 2.7.1.11
  beta-D-fructose 6-phosphate + ATP = beta-D-fructose 1,6-bisphosphate + ADP + H(+) [RHEA:16109]
  Cofactors: Mg(2+)
  Regulation: Subject to allosteric activation by ADP and other diphosphonucleosides, and inhibition by phosphoenolpyruvate.
  Location: Cytoplasm
  Evidence for the pathway: by sequence model

Sub-pathway: D-glyceraldehyde 3-phosphate from glycerone phosphate
Step 1 of 1: Triosephosphate isomerase, gene tpiA (CPE1302), UniProt Q8XKU1, EC 5.3.1.1
  D-glyceraldehyde 3-phosphate = dihydroxyacetone phosphate [RHEA:18585] PMID:26206330
  Location: Cytoplasm
  Evidence for the pathway: by sequence model

Sub-pathway: pyruvate from D-glyceraldehyde 3-phosphate
Step 2 of 5: Phosphoglycerate kinase, gene pgk (CPE1303), UniProt Q8XKU0, EC 2.7.2.3
  (2R)-3-phosphoglycerate + ATP = (2R)-3-phospho-glyceroyl phosphate + ADP [RHEA:14801]
  Location: Cytoplasm
  Evidence for the pathway: by sequence model
Step 3 of 5: 2,3-bisphosphoglycerate-independent phosphoglycerate mutase, gene gpmI (CPE1301), UniProt Q8XKU2, EC 5.4.2.12
  (2R)-2-phosphoglycerate = (2R)-3-phosphoglycerate [RHEA:15901]
  Cofactors: Mn(2+)
  Function: Catalyzes the interconversion of 2-phosphoglycerate and 3-phosphoglycerate.
  Evidence for the pathway: by sequence model
Step 4 of 5: Enolase, gene eno (CPE1299), UniProt Q8XKU4, EC 4.2.1.11
  (2R)-2-phosphoglycerate = phosphoenolpyruvate + H2O [RHEA:10164]
  Cofactors: Mg(2+)
  Location: Cytoplasm. Secreted. Cell surface
  Function: Catalyzes the reversible conversion of 2-phosphoglycerate (2-PG) into phosphoenolpyruvate (PEP). It is essential for the degradation of carbohydrates via glycolysis.
  Evidence for the pathway: by sequence model
Step 5 of 5: Pyruvate kinase, gene pykF (CPE2149), UniProt Q46289, EC 2.7.1.40
  pyruvate + ATP = phosphoenolpyruvate + ADP + H(+) [RHEA:18157]
  Cofactors: Mg(2+), K(+)

Pathway: glycolysis (carbohydrate degradation) in Clostridium perfringens (strain 13 / Type A).
